Grade I Astrocytoma
Organism: Homo sapiens
Source: DisGeNet, disease

Members (25):
ACVR1, AR, BRAF, DLL3, ESR1, ESR2, FGFR1, HEY1, HEY2, HGF, HIF1A, KIAA1549, KRAS, LATS1, LATS2, MET, MMP3, MMP9, NCOA3, NDRG1, NF1, NOTCH1, NOTCH2, NTRK2, PTPN11